Naphthyridines
Homo sapiens, Comparative Toxicogenomics Database, MeSH D009287

Naphthyridines analog results in decreased activity of protein:
- FGFR1, KDR (PMID 16000000)

Naphthyridines analog affects the activity of protein:
- MAPK14 (PMID 21999461)

Interactions in context:
- Naphthyridines binds to and results in decreased activity of TGFBR1 protein (PMID 32777238)
- Naphthyridines analog affects the reaction [Lipopolysaccharides results in increased expression of TNF protein] (PMID 21999461)
